Organism: Homo sapiens

Regulation collected from pathway and interaction resources:
1. MAPKAPK2 (MAP kinase-activated protein kinase 2) acts on [this gene product] [HINT, HPRD, Lit-BM-17, PhosphoPoint; PMID 15094067, 21675959]
2. ATM (Serine-protein kinase ATM) acts on [this gene product] [SPIKE; PMID 17525332]
3. MAPKAPK3 (MAP kinase-activated protein kinase 3) acts on [this gene product] [Lit-BM-17, PhosphoPoint; PMID 15563468]
4. AR (Androgen receptor) regulates transcription of [this gene product] [HTRIdb; PMID 20610535]
5. PRDM14 (PR domain zinc finger protein 14) regulates transcription of [this gene product] [HOCOMOCO, PAZAR, ReMap, DoRothEA confidence B; PMID 20953172]
6. hsa-miR-373-3p targets the mRNA of [this gene product] [miRecords; PMID 15685193]
7. Binding partners, no direction known: AFG3L2 [HPRD, SPIKE; PMID 16169070, 16713569]; BMI1 [HINT, HPRD, InnateDB, IntAct, Lit-BM-17, SPIKE; PMID 25910212, 27827373, 33961781, 34316702, 9121482, 24457600, 25416956, 16751658, 19636380, 20601937, 22325352, 27705803, 16713569]; BYSL [InnateDB, IntAct; PMID 25416956, 21516116]; CBX8 [HINT, IntAct, SPIKE; PMID 19636380, 17332741, 25416956]; FHL3 [HPRD, SPIKE; PMID 16189514, 16713569]; GFI1B [HPRD, SPIKE; PMID 16713569]; LMO3 [HPRD, SPIKE; PMID 16189514, 16713569]; MCM2 [HPRD, SPIKE; PMID 16169070, 16713569]; MCRS1 [HPRD, InnateDB, SPIKE; PMID 16189514, 16713569]; PCGF2 [HINT, IntAct; PMID 19636380, 31093962, 33961781, 25416956]; PHC1 [HINT, HPRD, Lit-BM-17, SPIKE; PMID 33961781, 9121482, 15563468, 16189514, 16713569]; [this gene product] [HPRD, IntAct; PMID 16189514, 9121482, 16169070, 25416956]; PLK1 [InnateDB, Lit-BM-17; PMID 21988832]; RPL7 [HINT, HPRD, SPIKE; PMID 33961781, 16169070, 16713569]; SCMH1 [HPRD, SPIKE; PMID 16169070, 16713569]; SFMBT1 [HPRD, IntAct, SPIKE; PMID 16189514, 25416956, 16713569]; SIAH1 [HINT, IntAct, Lit-BM-17; PMID 20471960, 21516116, 21988832, 25416956]; TMEM70 [HPRD, SPIKE; PMID 16169070]

Intercellular roles and location: intracellular

Target: PHC2
Identifier: Q8IXK0
Protein name: Polyhomeotic-like protein 2